MNXR157810: Monoglucosyldiacylglycerol epimerase(18:1(9Z)/16:1(9Z))

Reaction: 1,2-Diacyl-3-O-(beta-D-glucopyranosyl)-sn-glycerol(18:1(9Z)/16:1(9Z)) (MNXM1093044) = Monogalactosyldiacylglycerol (1-(9Z)-octadecenoyl,2-(9Z)-hexadecenoyl, 18:1(9Z)/16:1(9Z)) (MNXM147159)
Not balanced or not checked.
Compounds:
- 1,2-Diacyl-3-O-(beta-D-glucopyranosyl)-sn-glycerol(18:1(9Z)/16:1(9Z)) (MNXM1093044; biggM:glcdg1819Z1619Z)
- Monogalactosyldiacylglycerol (1-(9Z)-octadecenoyl,2-(9Z)-hexadecenoyl, 18:1(9Z)/16:1(9Z)) (MNXM147159; biggM:mgdg1819Z1619Z)

The same reaction in each source database:
- BiGG GLUDGE_OLE_HDE (Monoglucosyldiacylglycerol epimerase(18:1(9Z)/16:1(9Z))): Monogalactosyldiacylglycerol (1-(9Z)-octadecenoyl,2-(9Z)-hexadecenoyl, 18:1(9Z)/16:1(9Z)) = 1,2-Diacyl-3-O-(beta-D-glucopyranosyl)-sn-glycerol(18:1(9Z)/16:1(9Z))
